Automatic matches of the figure's words to Homo sapiens gene names (unchecked): FAS, ACSL4, CPT1A, CD36, SOAT1, LPA, LPAR5, LPAR2, LPAR4, LPAR1, LPAR6, LPAR3, LPCAT2, DGAT2, DGAT1, HIF1A, HK2

Caption: a Cancer cells display enhanced de novo fatty acid (FA) synthesis and increased uptake of exogenous lipids from the TME to sustain growth and survival. FAs taken up through CD36 and FATP transporters are metabolized to acyl-CoA by ACSL and used either for β-oxidation via CPT1A or for anabolic lipid synthesis. Acetyl-CoA, derived from glucose or lipid sources, integrates glycolysis and mitochondrial metabolism, fueling the TCA cycle, FA synthesis (FASN, SCD1) and the mevalonate–cholesterol biosynthetic pathway. Transcriptional regulators such as SREBP1, PPAR-α and LXR coordinate these pathways to balance lipid synthesis, oxidation and cholesterol homeostasis in cancer cells. b FAs provided by adipocytes promote CD36/FATP-dependent uptake, driving acyl-CoA formation and LD biogenesis. Neutral lipids are synthesized via DGAT1/2 and LPCAT2 and stored in LDs, mitigating ER and lipotoxic stress. The accumulation of LDs and cholesterol esters (via SOAT1) through these pathways confers resistance to metabolic and chemotherapeutic stress. These lipid storage programs protect cancer cells from oxidative damage and apoptosis, facilitating therapeutic tolerance. c LPA, generated from LPC by ATX, signals through LPA receptors to activate PI3K–AKT–mTORC1 and NOX/ROS–HIF-1α pathways. These cascades promote SREBP1-dependent lipogenesis and upregulate glycolytic enzymes (GLUT1, HK2), establishing a feed-forward loop that enhances FA synthesis and aerobic glycolysis. LPA signaling thereby integrates metabolic reprogramming and proliferative signaling, reinforcing tumor progression and resistance within the heterogeneous TME
Paper: Metabolic networks in the tumor microenvironment: roles of amino acid and lipid metabolism pathways in cancer progression and therapy. Yulseung Sung, et al. Exp Mol Med. 2026 Apr;58(4). PMC13144319, F3
Pathway figure: Heterogeneity of lipid metabolism and its functional implications in the TME
